# CSTPP1
Organism: Homo sapiens
Identifier: Q9H6J7
Protein name: Centriolar satellite-associated tubulin polyglutamylase complex regulator 1

Regulation collected from pathway and interaction resources:
AR (Androgen receptor) regulates transcription of CSTPP1 [HTRIdb; PMID 20610535]
FOXP3 (Forkhead box protein P3) regulates transcription of CSTPP1 [HTRIdb; PMID 20554955]
Binding partners, no direction known: UBQLN4 [HPRD, SPIKE; PMID 16713569]

Intercellular roles and location: intracellular